The ATP-binding Cassette (ABC) Superfamily (TC 3.A.1) (part 12 of 20)
============================================================

Transporter Classification Database family. Class 3: Primary Active Transporters; subclass 3.A: P-P-bond-hydrolysis-driven transporters. Superfamily: AAA-ATPase Superfamily. 1075 transport systems.

3.A.1.110.12  Thermostable lipase, TliA (Q9ZG91; 476 aas with a C-terminal region that shows similarity to members of the RTX toxin family (1.C.11)) exporter, TliDEF. The wild type transporter has a temperature sensitive defect which can be corrected by a single mutation in TliD (Eom et al. 2016).
Example: TliDEF of Pseudomonas fluorescens TliD, 578 aas (M-C) and 6 N-terminal TMSs TliE, 433 aas (MFP) TliF, 481 aas (OMF) [Eukaryota, Metazoa]
Proteins: Q9ZG93 - ABC transporter TliE - Pseudomonas fluorescens - 1 TMS; Q9ZG92 - ABC transporter TliF - Pseudomonas fluorescens - 1 TMS; Q9ZG94 - ABC transporter TliD - Pseudomonas fluorescens - 6 TMS

3.A.1.110.13  Protein export system, PrtD of 564 aas and 6 TMSs. The 3.15 Å structure has been solved (Morgan et al. 2017). The structure suggests a substrate entry window just above the transporter's nucleotide binding domains. Highly kinked transmembrane helices, which frame a narrow channel, not observed in canonical peptide transporters, are likely involved in substrate translocation. The PrtD structure supports a polypeptide transport mechanism distinct from alternating access (Morgan et al. 2017).
Example: 3.A.1.111: The Peptide-1 Exporter (Pep1E) Family [Bacteria, Aquificae, PrtD of Aquifex aeolicus]
Substrates: protein polypeptide chain
Protein: O67184 - ABC transporter (HlyB subfamily) - Aquifex aeolicus (strain VF5) - 5 TMS
Structures: 5L22

Subfamily 3.A.1.111: The Peptide-1 Exporter (Pep1E) Family

3.A.1.111.1  Hemolysin/bacteriocin (cytolysin) exporter with associated proteolytic activityGram-positive bacteriaCylT (M-C) (CylB) of Enterococcus faecalis
Protein: Q57403 - CylT aka CylB aka ClyB - Enterococcus faecalis (Streptococcus faecalis) - 8 TMS - Cell membrane / Multi-pass membrane protein
PMIDs: 7961506, 2123826
Pfam: PF00664, PF00005, PF03412

3.A.1.111.2  Subtilin (toxic peptide) exporterGram-positive bacteriaSpaB (M-C) of Bacillus subtilis
Substrates: Mycosubtilin
Protein: spaT (P33116) - Subtilin transport ATP-binding protein SpaT - Bacillus subtilis - 5 TMS - Cell membrane / Multi-pass membrane protein
PMIDs: 1539969, 1735728
Pfam: PF00005

3.A.1.111.3  Nisin exporterGram-positive bacteriaNisT (M-C) of Lactococcus lactis
Substrates: alphaprodine
Protein: nisT (Q03203) - Nisin transport ATP-binding protein NisT - Lactococcus lactis subsp. lactis (Streptococcus lactis) - 5 TMS - Cell membrane / Multi-pass membrane protein
PMIDs: 1482192, 7689965, 1905517
Pfam: PF00005

3.A.1.111.4  Bacteriocin immunity protein, SmbG (198 aas; 6TMSs in a 2+2+2 arrangement. (Exports bacteriocins and causes resistance to antibiotics such as tetracycline, penicillin and triclosan). Upregulated by exposure to antibiotics (Matsumoto-Nakano and Kuramitsu, 2006)Gram-positive bacteriaSmbG (M-C) of Streptococcus mutans (Q5TLL2)
Substrates: penicillin, tetracycline, triclosan
Protein: Q5TLL2 - SmbG protein - Streptococcus mutans - 6 TMS - Cell membrane / Multi-pass membrane protein
PMIDs: 15673730
Pfam: PF00664, PF00005, PF03412

3.A.1.111.5  The lacticin Q exporter, LcnDR3 (Yoneyama et al., 2009).
Example: LcnDR3 (M-C) of Lactococcus lactis (P37608) [Gram-positive bacteria]
Protein: lcnDR3 (P37608) - Lacticin-481/lactococcin-DR transport/processing ATP-binding protein lcnDR3 - Lactococcus lactis subsp. lactis (Streptococcus lactis) - 6 TMS - Cell membrane / Multi-pass membrane protein
PMIDs: 8017945
Pfam: PF00664, PF00005, PF03412

3.A.1.111.6  Salivericin 9 exporter, SivT (692 aas; 6 TMSs) (Wescombe et al., 2011)
Example: SivT of Strepococcus salivarius (F8LI02) 3.A.1.112: The Peptide-2 Exporter (Pep2E) Family [Firmicutes]
Protein: F8LI02 - Putative salivaricin 9 ABC transporter; contains an N-terminal protease domain with motifs characteristic of lantibiotic proteases - Streptococcus salivarius CCHSS3 - 6 TMS

3.A.1.111.7  Nukacin ISK-1 bacteriocin exporter, NukT of 694 aas and 6 TMSs. The protease domain is N-terminal, the membrane domain is central, and the ATPase domain in C-terminal. NukT and its peptidase-inactive mutant have been expressed, purified, and reconstituted into liposomes for analysis of their peptidase and ATPase activities. The ATPase activity of the NBD (C) region is required for the cysteine-type peptidase activity, and leader peptide cleavage enhances the ATPase activity (Zheng et al. 2017).
Example: NukT of Staphylococcus warneri (P-M-C) [Bacteria, Firmicutes]
Substrates: peptide, bacteriocin, protein polypeptide chain
Protein: Q75V16 - NukT - Staphylococcus warneri - 6 TMS

3.A.1.111.8  Uncharacterized ABC export system of 608 aas and 6 N-terminal TMSs in a 2 + 2 + 2 TMS arrangement followed by the ATPase domain (M-C). It is adjacent to a 10 protein where the TMSs are in a 5 + 5 TMS arrangement. Possibly this latter protein is a chaparone protein for proper insertion and folding of the transporter (see TC# 9.B.29.2.17 whick seems to be a chaparone protein for insertion and folding of ABC transporter with TC# 3.A.1.122.2.
Example: 3.A.1.112: The Peptide-2 Exporter (Pep2E) Family [Bacteria, Firmicutes, ABC exporter of Lachnospiraceae bacterium]
Protein: F7K9Z4 - Uncharacterized protein - Lachnospiraceae bacterium 3_1_57FAA_CT1 - 6 TMS

Subfamily 3.A.1.112: The Peptide-2 Exporter (Pep2E) Family

3.A.1.112.1  Competence factor (CSF; a heptadecapeptide) exporterGram-positive bacteriaComA (M-C) of Streptococcus pneumoniae (functions with putative MFP accessory protein, ComB)
Protein: comA (Q03727) - Transport/processing ATP-binding protein ComA - Streptococcus pneumoniae serotype 4 (strain ATCC BAA-334 / TIGR4) - 7 TMS - Cell membrane / Multi-pass membrane protein
PMIDs: 1987129, 11463916, 7883181
Pfam: PF00664, PF00005, PF03412

3.A.1.112.2  Pediocin PA-1 exporterGram-positive bacteriaPedD (M-C) of Pediococcus acidilactici
Protein: pedD (P36497) - Pediocin PA-1 transport/processing ATP-binding protein PedD - Pediococcus acidilactici - 6 TMS - Cell membrane / Multi-pass membrane protein
PMIDs: 1514784, 7764941
Pfam: PF00664, PF00005, PF03412

3.A.1.112.3  Bacteriocin (lactococcin) exporterGram-positive bacteriaLcnC (M-C) of Lactococcus lactis (functions with putative MFP accessory protein LcnD)
Proteins: lcnD (P0A3G5) - Lactococcin A secretion protein LcnD - Lactococcus lactis subsp. lactis (Streptococcus lactis) - 1 TMS - Cell membrane / Single-pass type II membrane protein; lcnC (Q00564) - Lactococcin-A transport/processing ATP-binding protein LcnC - Lactococcus lactis subsp. lactis (Streptococcus lactis) - 8 TMS - Cell membrane / Multi-pass membrane protein
PMIDs: 1622271, 8626308
Pfam: PF00664, PF00005, PF03412, PF00529

3.A.1.112.4  Sublancin exporter, SunTGram-positive bacteriaSunT (M-C) of Bacillus subtilis
Protein: sunT (P68579) - SPbeta prophage-derived sublancin-168-processing and transport ATP-binding protein SunT - Bacillus subtilis (strain 168) - 8 TMS - Cell membrane / Multi-pass membrane protein
PMIDs: 9722542, 9384377, 11872755
Pfam: PF00664, PF00005, PF03412

3.A.1.112.5  Exporter of the BlpC peptide pheromone (B5E242) and several bacteriocins, BlpAB (Kochan and Dawid 2013).
Example: BlpAB of Streptococcus pneumoniae BlpA (M-C) (B3E244) BlpB (MFP) (B3E242) 3.A.1.113: The Peptide-3 Exporter (Pep3E) Family [Firmicute]
Proteins: B5E244 - BlpC ABC transporter, ATP-binding protein (BlpA) - Streptococcus pneumoniae serotype 19F (strain G54) - 6 TMS; B5E243 - BlpC ABC transporter - Streptococcus pneumoniae serotype 19F (strain G54) - 1 TMS

3.A.1.112.6  Putative ABC transporter (6 TMSs)
Example: ABC Transporter of Ureaplasma parvum (Q9PPY0) [Bacteria, Tenericutes]
Protein: Q9PPY0 - ABC Transporter - Ureaplasma parvum - 6 TMS
PMIDs: 11048724
Pfam: PF00005, PF03412

3.A.1.112.7  Possible ABC exporter of the bacteriocin, Circularin A (CirB/CirC/CirD) (Kemperman et al., 2003). CirB (Q7WYU1) resembles 3.A.1.112.6, CirB (Q7WYU0) resembles 9.B.98.1.1, and CirD (Q7WYT9) resembles 3.A.1.147.2.
Example: Bacteria Firmicutes CirBCD of Clostridium beijerinckii CirB (M) 12 TMSs (Q7WYU1) CirC (M) 4 TMSs (Q7WYU0) CirD (C) (Q7WYT9)

3.A.1.112.8  Mesenterici Y105 (bacteriocin) ABC exporter and porcessing protease, MesD(E) of 722 aas and 6 TMSs (MesD) (Fremaux et al. 1995). MesDE can transport and catalyze maturation of the two pre-bacteriocins, mesentericin Y105 and B105 (Aucher et al. 2004). Hydrophobic conserved amino acyl residues and the C-terminal GG doublet of the leader peptide of pre-mesentericin Y105 are critical for optimal secretion (Aucher et al. 2005). MesE has TC# 8.A.1.4.1.
Example: MesDE of Leuconostoc mesenteroides [Bacteria, Firmicutes]
Protein: mesD (Q10418) - Mesentericin-Y105 transport/processing ATP-binding protein MesD - Leuconostoc mesenteroides - 6 TMS - Cell membrane / Multi-pass membrane protein

3.A.1.112.9  ABC bacteriocin exporter with two peptidase domains, Pcat1. 3-D structures are known (4S0F, 6V9Z, 4RY2). The pathway for peptide export consists of an large α-helical barrel for small folded peptides. ATP binding alternates access to the transmembrane pathway and reglates protease activity (Lin et al. 2015). Subunit asymmetry of the M3-M4 loops contribute to optimizing AChR activation through allosteric links to the channel and the agonist binding site (Shen et al. 2005). Structures were more recently determined in the absence and presence of ATP, revealing how ATP binding regulates the protease activity and access to the translocation pathway. Two substrate CtAs, 90-residue polypeptides, are bound via their N-terminal leader peptides, but only one is positioned for cleavage and translocation. The structures were determined in the absence and presence of ATP, revealing how ATP binding regulates the protease activity and access to the translocation pathway. It seems that substrate cleavage, ATP hydrolysis, and substrate translocation are coordinated in a transport cycle (Kieuvongngam et al. 2020). The N-terminal C39 peptidase (PEP) domain of PCAT1 processes its natural substrate, CtA, by cleaving a conserved -GG- motif to separate the cargo from the leader peptide prior to secretion. The ATP-mediated association between PEP and the transmembrane domains of PCAT1 offers a putative mechanism to optimize peptide cleavage by regulating the width and flexibility of the enzyme active site (Bhattacharya and Palillo 2021). Structures of the peptidase-containing ABC transporter PCAT1 under equilibrium and nonequilibrium conditions have been solved (Kieuvongngam and Chen 2022).
Example: Pcat1 of Ruminiclostridium thermocellus (Clostridium thermocellum; Hungateiclostridium thermocellum) [Bacteria, Firmicutes]
Protein: A3DCU1 - ABC-type bacteriocin transporter - Clostridium thermocellum (strain ATCC 27405 / DSM 1237 / NBRC 103400 / NCIMB 10682 / NRRL B-4536 / VPI 7372) - 6 TMS
Structures: 4RY2, 4S0F, 6V9Z

3.A.1.112.10  Bacteriocin exporter of 721 aas and 7 TMSs. Residues 10 - 134: peptidase with N-terminal TMS; residues 167 - 446: TM domain; residues 480 - 715: ATPase.
Example: Peptide exporter of Bacteroides salanitronis [Bacteria, Bacteroidetes]
Substrates: bacteriocin
Protein: F0R9C2 - ABC-type bacteriocin transporter - Bacteroides salanitronis (strain DSM 18170 / JCM 13567 / BL78) - 7 TMS

3.A.1.112.11  Enterocin CRL35 exporter, MunB, of 674 aas and 6 TMSs in an M-C domain arrangement. The specific receptor for Enterocin CRL35 (MunA; TC# 1.C.24.1.15) acts as a docking molecule, not a structural part of the pore, but the bacteriocin must be anchored to the membrane (Ríos Colombo et al. 2019).
Example: Enterocin CRL35 exporter of Enterococcus mundtii [Bacteria, Firmicutes]
Substrates: bacteriocin
Protein: Q6TGQ6 - Enterocin CRL 35 ATP-dependent transporter - Enterococcus mundtii - 6 TMS

3.A.1.112.12  Colicin V exporter. The ATPase is a GTPase (Zhong and Tai 1998; ).
Example: CvaB (M-C) of E. coli [Bacteria, Proteobacteria]
Protein: cvaB (P22520) - Colicin V secretion/processing ATP-binding protein CvaB - Escherichia coli - 6 TMS - Cell membrane / Multi-pass membrane protein
PMIDs: 2249654, 9743528
Pfam: PF00664, PF00005, PF03412

3.A.1.112.13  Microcin E492 exporter, MceFGH (MceF has 5 - 7 TMSs and is most likely a CAAX amino terminal protease that might function in the processing of microcin E492; MceG has a short hydrophilic N-terminus, a centra 6 TMS ABC domain, and a C-terminal ABC ATPase domain; MceH has 1 N-terminal TMS) (Bieler et al., 2006; Lagos et al., 1999)
Example: 3.A.1.113: The Peptide-3 Exporter (Pep3E) Family [Bacteria, Proteobacteria, MceGH of Klebsiella pneumoniae MceG (C-M-C) (Q93GK5) MceH (MFP) (Q93GK4)]
Proteins: Q93GK5 - MceG - Klebsiella pneumoniae - 6 TMS; Q93GK4 - MceH - Klebsiella pneumoniae - 1 TMS

Subfamily 3.A.1.113: The Peptide-3 Exporter (Pep3E) Family

3.A.1.113.1  Modified cyclic peptide (syringomycin) exporter, SyrD Gram-negative bacteriaSyrD (M-C) of Pseudomonas syringae
Substrates: syringomycin
Protein: syrD (P33951) - ATP-binding protein SyrD - Pseudomonas syringae pv. syringae - 7 TMS - Cell inner membrane / Multi-pass membrane protein
PMIDs: 8231810
Pfam: PF00664, PF00005

3.A.1.113.2  Pyoverdin (siderophore) exporterGram-negative bacteriaPvdE (M-C) of Pseudomonas aeruginosa
Substrates: pyoverdine
Protein: Q51340 - PvdE - Pseudomonas aeruginosa - 7 TMS - Cell inner membrane / Multi-pass membrane protein
PMIDs: 8335619, 7891666, 8918232
Pfam: PF00664, PF00005

3.A.1.113.3  The microcin J25 (21 aa cyclic peptide antibiotic) exporter, YojI (Delgado et al., 2005) (TolC is also required for export; Vincent and Morero, 2009).
Example: YojI of E. coli (P33941) [Gram-negative bacteria]
Substrates: microcin
Protein: yojI (P33941) - ABC transporter ATP-binding/permease protein YojI - Escherichia coli (strain K12) - 5 TMS - Cell inner membrane / Multi-pass membrane protein
PMIDs: 9097040, 9278503, 16738553, 15866933
Pfam: PF00005

Subfamily 3.A.1.114: The Probable Glycolipid Exporter (DevE) Family

3.A.1.114.1  Probable glycolipid exporter (under nitrogen control in heterocysts), DevABC-HgdD (Moslavac et al., 2007)CyanobacteriaDevABC-HgdD of Anabaena variabilis (sp. strain PCC7120) DevA (C) DevB (MFP) DevC (M) HgdD (TolC like)
Substrates: glycolipid
Proteins: O50295 - DevC - Anabaena variabilis - 6 TMS - Cell inner membrane / Multi-pass membrane protein; O50296 - DevA - Anabaena variabilis; Q7A2B0 - DevB - Anabaena sp. (strain PCC 7120) - 1 TMS - Cell outer membrane; Q8YT39 - HgdD - Anabaena sp. (strain PCC 7120)
PMIDs: 9767151, 11759840
Pfam: PF00005, PF02687, PF02321

3.A.1.114.2  Alr4280, Alr4281 and Alr4282 of (1)) 436 aas (Q8YPB8, 0 TMSs, 40% identical to DevB in TC# 3.A.1.114.1), (2) 395 aas (Q8YPB7, 4 TMSs in a 1 + 3 TMS arrangement, 52% identical to DevC in TC# 3.A.1.114.1), and (3) 276 aas (Q8YPB6, 1 TMSs in a 1 + 3 TMS arrangement, 70% identical to DevA in 3.A.1.114.1), respectively (Shvarev and Maldener 2019). The substrate is unknown.
Example: Bacteria Bacillati, Cyanobacteriota DevBCA of Anabaena sp. 3.A.1.115: The Na+ Exporter (NatE) Family
Protein: Q8YPB8 - Alr4280 protein - Nostoc sp. (strain PCC 7120 / SAG 25.82 / UTEX 2576) - 1 TMS - Cell envelope

3.A.1.114.3  
Substrates: lipid
Protein: ABB57253.1

Subfamily 3.A.1.115: The Na+ Exporter (NatE) Family

3.A.1.115.1  Na+ efflux pump NatABGram-positive bacteriaNatAB of Bacillus subtilis NatA (M) NatB (C)
Substrates: sodium(1+)
Proteins: natA (P46903) - ABC transporter ATP-binding protein NatA - Bacillus subtilis (strain 168) - Cell inner membrane / Multi-pass membrane protein; natB (P46904) - ABC transporter permease protein NatB - Bacillus subtilis (strain 168) - 6 TMS - Cell membrane / Multi-pass membrane protein
PMIDs: 9106203, 9274031, 9384377
Pfam: PF00005

3.A.1.115.2  Putative Na extrusion pump, NatAB. NatB has an N-terminal NatB domain (residues 1 - 375) as well as a C-terminal CAAX protease domain (9.B.2; residues 380 - 650).
Example: NatAB of Rhodopirellula baltica 3.A.1.116: The Microcin B17 Exporter (McbE) Family [Planctomycetes]
Substrates: sodium atom
Proteins: Q7UQ82 - Probable sodium extrusion protein NatB - Rhodopirellula baltica (strain SH1) - 12 TMS; Q7UQ83 - Sodium ABC transporter ATP-binding protein - Rhodopirellula baltica (strain SH1)

3.A.1.115.3  ABC transporter of unknown function
Example: ABC transporter AKM79972, (M) AKM79973, (C) [Bacteria, Candidatus Saccharibacteria]
Proteins: AKM79972.1 - putative ABC transporter permease protein - Candidatus Saccharibacteria bacterium GW2011_GWC2_44_17 - 7 TMS; AKM79973 - AKM79973.1 putative ABC transporter protein, ATP biding - Candidatus Saccharibacteria bacterium GW2011_GWC2_44_17

3.A.1.115.4  Probable two component Na+ efflux system, NatAB, where NatB is a 228 aa ATPase and NatA is a 416 aa membrane protein with 6 TMSs in a 1 + 5 TMS arrangement.
Example: 3.A.1.116: The Microcin B17 Exporter (McbE) Family [Bacteria, Terrabacteria group, NatAB of Evansella cellulosilytica (Bacillus cellulosilyticus)]
Substrates: sodium(1+)
Proteins: E6TQK8 - Na+ efflux ABC transporter permease - Evansella cellulosilytica (strain ATCC 21833 / DSM 2522 / FERM P-1141 / JCM 9156 / N-4) - 6 TMS; E6TQK7 - ABC transporter related protein - Evansella cellulosilytica (strain ATCC 21833 / DSM 2522 / FERM P-1141 / JCM 9156 / N-4)

Subfamily 3.A.1.116: The Microcin B17 Exporter (McbE) Family

3.A.1.116.1  Microcin B17 exporterEnteric bacteriaMcbEF of E. coli McbE (M) McbF (C)
Substrates: microcin
Proteins: mcbE (P05528) - Protein McbE - Escherichia coli - 6 TMS - Cell membrane / Multi-pass membrane protein; mcbF (P05529) - Protein McbF - Escherichia coli - Cell membrane / Multi-pass membrane protein
PMIDs: 3049078, 2644225
Pfam: PF00005

Subfamily 3.A.1.117: The Drug Exporter-2 (DrugE2) Family

3.A.1.117.1  The multidrug exporter, LmrA (can also substitute for MsbA [TC #3.A.1.106.1] to export lipid A; Reuter et al., 2003). Gram-positive bacteriaLmrA (M-C) of Lactococcus lactis
Substrates: drug
Protein: lmrA (P97046) - Multidrug resistance ABC transporter ATP-binding and permease protein - Lactococcus lactis subsp. cremoris (strain MG1363) - 7 TMS - Cell membrane / Multi-pass membrane protein
PMIDs: 8855237, 17307855
Pfam: PF00664, PF00005

3.A.1.117.2  Hop resistance protein, HorAGram-positive bacteriaHorA (M-C) of Lactobacillus brevis
Protein: O32748 - HorA - Lactobacillus brevis - 5 TMS - Cell membrane / Multi-pass membrane protein
Pfam: PF00664, PF00005

3.A.1.117.3  Multidrug resistance homodimeric efflux pump, BmrA (YvcC) of 589 aas (Dalmas et al. 2005). The low resolution cryo-electron microscopy reconstitution suggests large conformational changes occur during it's catalytic cycle (Fribourg et al. 2014). Backbone NMR assignments of the nucleotide binding domain of BmrA in the post-hydrolysis state have been determined (Pérez Carrillo et al. 2022).
Example: 3.A.1.118: The Microcin J25 Exporter (McjD) Family [Bacteria, Firmicutes, BmrA of Bacillus subtilis]
Substrates: drug
Protein: bmrA (O06967) - Multidrug resistance ABC transporter ATP-binding/permease protein BmrA - Bacillus subtilis (strain 168) - 6 TMS
Structures: 6R72, 6R81

Subfamily 3.A.1.118: The Microcin J25 Exporter (McjD) Family

3.A.1.118.1  The cyclic peptide antibiotic, microcin J25 exporter, McjD (TolC is also required for export; Vincent and Morero, 2009).
Example: McjD (M-C) of E. coli [Gram-negative bacteria]
Protein: mcjD (Q9X2W0) - Microcin-J25 export ATP-binding/permease protein McjD - Escherichia coli - 5 TMS - Cell inner membrane / Multi-pass membrane protein
Structures: 4PL0, 5EG1, 5OFP, 5OFR
PMIDs: 10198038, 8655570
Pfam: PF00005

Subfamily 3.A.1.119: The Drug/Siderophore Exporter-3 (DrugE3) Family

3.A.1.119.1  5-Hydroxystreptomycin and other streptomycin-like aminoglycoside exporter, StrVW Gram-positive bacteria StrVW of Streptomyces glaucescens StrV (M-C) StrW (M-C)
Proteins: Q54203 - StrV - Streptomyces glaucescens - 6 TMS - Cell inner membrane / Multi-pass membrane protein; Q54204 - StrW - Streptomyces glaucescens - 4 TMS - Cell inner membrane / Multi-pass membrane protein
PMIDs: 8628239
Pfam: PF00664, PF00005

3.A.1.119.2  Tetracycline/oxytetracycline/oxacillin exporter, TetABGram-positive bacteriaTetAB (StrAB) of Corynebacterium striatum TetA (M-C) TetB (M-C)
Substrates: oxacillin, tetracycline, oxytetracycline
Proteins: Q9Z4Q1 - StrA aka TetA - Corynebacterium striatum - 6 TMS - Cell inner membrane / Multi-pass membrane protein; Q9Z4Q2 - StrB aka TetB - Corynebacterium striatum - 4 TMS - Cell inner membrane / Multi-pass membrane protein
PMIDs: 8559800, 10220896, 10732668
Pfam: PF00664, PF00005

3.A.1.119.3  Exochelin exporter, ExiTGram-positive bacteriaExiT of Mycobacterium smegmatis (MC-M-C)
Substrates: desferriexochelin 772MS
Protein: O85018 - ExiT - Mycobacterium smegmatis - 9 TMS - Cell inner membrane / Multi-pass membrane protein
PMIDs: 9720878
Pfam: PF00664, PF00005

3.A.1.119.4  Putative coelichelin (hydroxamate siderophore) exporter, Sco0493; the gene is in a gene cluster encoding the recognized coelichelin uptake system (TC# 3.A.1.14.12) as well as coelichelin biosynthetic enzymes (Barona-Gómez et al. 2006). Sco0493 may function together with Sco0540 which is another putative ABC exporter of similar equence (see TC# 3.A.1.119.5). However, alternatively, these two genes may encode two distinct transport systems.
Example: Putative coelichelin exporter, Sco0493, of Streptomyces coelicolor (M-C) [Bacteria, Actinobacteria]
Substrates: coelichelin
Protein: Q9RK13 - Putative ABC-transporter transmembrane protein - Streptomyces coelicolor (strain ATCC BAA-471 / A3(2) / M145) - 6 TMS

3.A.1.119.5  Putative coelichelin (hydroxamate siderophore) exporter, Sco0493; the gene is in a gene cluster encoding the recognized coelichelin uptake system (TC# 3.A.1.14.12) as well as coelichelin biosynthetic enzymes (Barona-Gómez et al. 2006). Sco0493 (see TC# 3.A.1.119.4) may function together with Sco0540, both of which are putative ABC exporters of similar sequence. Alternatively, these two genes may encode two distinct transport systems.
Example: 3.A.1.120: The (Putative) Drug Resistance ATPase-1 (Drug RA1) Family [Bacteria, Actinobacteria, Sco0540 of Streptomyces coelicolor (M-C)]
Substrates: coelichelin
Protein: Q9RK15 - Putative ABC transporter transmembrane protein - Streptomyces coelicolor (strain ATCC BAA-471 / A3(2) / M145) - 5 TMS

3.A.1.119.15  -Hydroxystreptomycin and other streptomycin-like aminoglycoside exporter, StrVWGram-positive bacteriaStrVW of Streptomyces glaucescens StrV (M-C) StrW (M-C)

Subfamily 3.A.1.120: The (Putative) Drug Resistance ATPase-1 (Drug RA1) Family

3.A.1.120.1  Macrolide ATPase (membrane constituent unknown) Gram-positive bacteriaSrmB (C-C) of Streptomyces ambofaciens
Substrates: macrolide
Protein: Q53762 - SrmB - Streptomyces ambofaciens - Membrane / Multi-pass membrane protein
PMIDs: 1508047
Pfam: PF00005

3.A.1.120.2  Tylosin ATPase (membrane constituent unknown) Gram-positive bacteriaTlrC (C-C) of Streptomyces fradiae
Substrates: tylosin
Protein: tlrC (P25256) - Tylosin resistance ATP-binding protein TlrC - Streptomyces fradiae (Streptomyces roseoflavus) - Cell membrane / Peripheral membrane protein
PMIDs: 1864505
Pfam: PF00005

3.A.1.120.3  Oleandomycin resistance ATPase (membrane constituent unknown)Gram-positive bacteriaOleB (C-C) of Streptomyces antibioticus
Substrates: oleandomycin
Protein: Q53712 - OleB - Streptomyces antibioticus - Cell membrane / Peripheral membrane protein
PMIDs: 7565095
Pfam: PF00005

3.A.1.120.4  Carbomycin resistance ATPase (membrane constituent unknown)Gram-positive bacteriaCarbomycin, CarA (C-C), protein of Streptomyces thermotolerans
Substrates: clarithromycin
Protein: Q60248 - CarA - Streptomyces thermotolerans - Cell membrane / Peripheral membrane protein
PMIDs: 1612454, 7772821
Pfam: PF00005

3.A.1.120.5  The acetate resistance ABC acetate exporter (Nankano et al., 2006)Gram-negative bacteriaAatA (C-C) of Acetobacter aceti (BAE71146)
Substrates: acetate
Protein: Q2PGB8 - AatA - Acetobacter aceti - Endomembrane system / Peripheral membrane protein
PMIDs: 16391084
Pfam: PF00005

3.A.1.120.6  The Uup protein (required for bacterial competitiveness (Murat et al., 2008); 39% identical to 3.A.1.120.5).
Example: Uup of E. coli (P43672) [Gram-negative bacteria]
Protein: uup (P43672) - ATP-binding protein Uup - Escherichia coli (strain K12) - 1 TMS - Cell membrane / Multi-pass membrane protein
Structures: 2LW1
PMIDs: 8905232, 9278503, 16738553, 9139905, 7751275
Pfam: PF00005

3.A.1.120.7  ABC transporter, SgvT2 (ATP-hydrolyzing subunit of 551 aas. Functions to export griseoviridin and viridogrisein (etamycin) (Xie et al. 2017). However, it may also function as an ATP-binding cassette domain of elongation factor 3, interacting with the ribosome which stimulates its ATPase activity (Sasikumar and Kinzy 2014).
Example: SgvT2 of Streptomyces griseoviridis [Bacteria, Actinobacteria]
Protein: AGN74890.1 - ABC transporter - Streptomyces griseoviridis

3.A.1.120.8  ABC protein of 558 aas and 0 TMSs, Rv2477c. It is a translation factor that gates the progression of the 70S ribosomal initiation complex (IC, containing tRNA (fMet) in the P site) into the translation elongation cycle by using a mechanism sensitive to the ATP/ADP ratio. Binds to the 70S ribosome E site where it modulates the state of the translating ribosome during subunit translocation. It is an ABC-F subfamily protein, members of which are implicated in diverse cellular processes such as translation, antibiotic resistance, cell growth and nutrient sensing. Daniel et al. 2018 showed that Rv2477c displays strong ATPase activity (Vmax = 45 nmol/mg/min; Km = 90 muM) that is sensitive to orthovanadate. The ATPase activity was maximal in the presence of Mn2+ at pH 5.2. The protein hydrolyzed GTP, TTP and CTPas well as ATP but at lower rates. Glutamate to glutamine substitutions of amino acid residues 185 and 468 in the two Walker B motifs severely inhibited its ATPase activity. The antibiotics, tetracycline and erythromycin, which target protein translation, were able to inhibit the ATPase activity. Daniel et al. 2018 postulated that Rv2477c is involved in mycobacterial protein translation and in resistance to tetracyclines and macrolides.
Example: 3.A.1.121: The (Putative) Drug Resistance ATPase-2 (Drug RA2) Family [Bacteria, Actinobacteria, v2477c of Mycobacterium tuberculosis]
Protein: ettA (P9WQK3) - Energy-dependent translational throttle protein EttA - Mycobacterium tuberculosis (strain ATCC 25618 / H37Rv) - Cytoplasm

Subfamily 3.A.1.121: The (Putative) Drug Resistance ATPase-2 (Drug RA2) Family

3.A.1.121.1  Erythromycin ATPase (membrane constituent unknown) Gram-positive bacteriaMsrA (C-C) of Staphylococcus epidermidis
Substrates: erythromycin A
Protein: msrA (P23212) - Erythromycin resistance ATP-binding protein MsrA - Staphylococcus epidermidis - Cell membrane / Peripheral membrane protein
PMIDs: 2233255
Pfam: PF00005

3.A.1.121.2  Pristinamycin resistance protein, VgaGGram-positive bacteriaVgaB (C-C) of Staphylococcus aureus
Substrates: pristinamycin
Protein: O54396 - VgaB - Staphylococcus aureus - Cell membrane / Peripheral membrane protein
PMIDs: 9427556
Pfam: PF00005

3.A.1.121.3  Antibiotic (virginiamycin and lincomycin) resistance protein, VmlRGram-positive bacteriaVmlR (C-C) of Bacillus subtilis (P39115)
Substrates: lincomycin
Protein: vmlR (P39115) - Ribosome protection protein VmlR - Bacillus subtilis (strain 168) - Cell outer membrane / Lipid-anchor
Structures: 6HA8
PMIDs: 9384377
Pfam: PF00005

3.A.1.121.4  The two component ABC-4-type transporter (Rafii and Park, 2008)Bacteria and archaeaThe ABC-4 M/C-C transporter of Clostridium hathewayi (Q83XH0) (Q83XH1)
Substrates: ethidium

3.A.1.121.5  ABC-type streptogammin A resistance exporter, VgaA of 522 aas and 0 TMSs (C-C arrangement). Inhibited by pristinamycin IIA (Jacquet et al. 2008). A transport function is not known.
Example: VgaA of Staphylococcus aureus [Bacteria, Firmicutes]
Protein: B7TGT5 - ABC transporter - Staphylococcus aureus

3.A.1.121.6  MsrD of 487 aas and 0 TMSs. Involved in macrolide resistance (Zhang et al. 2016). Two ATPase domains are present in tandem. A membrane constituent is not known. Iannelli et al. 2018 suggested that MefA (TC# 2.a.1.21.1) can function with MsrD, and therefore that this MFS exporter can function as an ABC drug exporter. However, the data presented seem inconsistent with this suggestion. Nevertheless, the two genes encoding these two proteins are adjacent to each other, suggesting that they may somehow function together (Iannelli et al. 2018).
Example: MsrD of Streptococcus pyogenes (C-C) [Bacteria, Firmicutes]
Protein: Q65AB2 - ABC-transporter - Streptococcus pyogenes - 2 TMS

3.A.1.121.7  Putative ABC protein of 684 aas and 0 TMSs, ATCF1. Found to be essential for bloodstream-form Trypanosoma brucei through a genome-wide RNAi screen (Schmidt et al. 2018).
Example: ABCF1 of Trypanosoma brucei [Eukaryota, Kinetoplastida]
Protein: Tb10.329.0040 (Q389P2) - ATP-binding cassette protein, putative - Trypanosoma brucei brucei (strain 927/4 GUTat10.1) - 2 TMS

3.A.1.121.8  ATP-binding cassette subfamily F member 1, ABCF1 or ABC50, of 845 aas and 0 TMSs. There is no transmembrane protein associated with ABCF1, and this protein does not function in transport. It is required for efficient Cap- and IRES-mediated mRNA translational initiation, not in ribosome biogenesis (Paytubi et al. 2009). ABCF1 regulates dsDNA-induced immune responses in human airway epithelial cells (Cao et al. 2020).
Example: ABCF1 of Homo sapiens [Eukaryota, Metazoa]
Protein: ABCF1 (Q8NE71) - ATP-binding cassette sub-family F member 1 - Homo sapiens (Human) - 1 TMS - Cytoplasm
Structures: 5ZXD

3.A.1.121.9  ABCF3 of 709 aas and 0 TMSs. It is not a transporter, but is a translational regulator that also promotes apoptosis (Hirose and Horvitz 2014). It has an antiviral effect against flaviviruses (Sakamoto et al. 2019).
Example: ABCF3 of Homo sapiens [Eukaryota, Metazoa]
Protein: ABCF3 (Q9NUQ8) - ATP-binding cassette sub-family F member 3 - Homo sapiens (Human)

3.A.1.121.10  ABCF1 (out of 5 isoforms) of 595 aas and 0 TMSs. Functions as a ribosome regulator.
Example: ABCF1 of Arabidopsis thaliana (Mouse-ear cress) [Eukaryota, Viridiplantae]
Protein: ABCF1 (Q9FJH6) - ABC transporter F family member 1 - Arabidopsis thaliana (Mouse-ear cress) - 1 TMS

3.A.1.121.11  ATP-binding cassette sub-family F member 2, ABCF2 of 623 aas and 0 TMSs. Its function is unknown, but it is probably not a transporter (Sakamoto et al. 2019).
Example: 3.A.1.122: The Macrolide Exporter (MacB) Family [Eukaryota, Metazoa, ABCF2 of Homo sapiens]
Protein: ABCF2 (Q9UG63) - ATP-binding cassette sub-family F member 2 - Homo sapiens (Human) - 1 TMS

Subfamily 3.A.1.122: The Macrolide Exporter (MacB) Family

3.A.1.122.1  Macrolide (14- and 15- but not 16-membered lactone macrolides including erythromycin) exporter, MacAB (both MacA and MacB are required for activity) (Tikhonova et al., 2007). MacAB also functions (probably with TolC) to export heat-stable enterotoxin II (Yamanaka et al., 2008). The crystal structure of MacA is available (Yum et al., 2009). MacB is a dimer whose ATPase activity and macrolide-binding capacity are regulated by the membrane fusion protein MacA (Lin et al., 2009). Xu et al. (2009) have reported the crystal structure of the periplasmic region of MacB.
Example: MacAB of E. coli: MacA(MFP) (P75830) MacB(C-M) (P75831) [Gram-negative bacteria]
Substrates: L-cysteine, macrolide, erythromycin A, drug
Proteins: macA (P75830) - Macrolide export protein MacA - Escherichia coli (strain K12) - 1 TMS - Cell inner membrane / Peripheral membrane protein; macB (P75831) - Macrolide export ATP-binding/permease protein MacB - Escherichia coli (strain K12)
Structures: 3FPP, 5NIK, 5NIL, 5LJ8, 5LJ9, 5LJA
PMIDs: 11544226, 8905232, 9278503, 16738553, 12832048
Pfam: PF00005, PF02687, PF00529

3.A.1.122.2  The SpdC antimicrobial peptide resistance efflux pump, YknXYZ (Butcher and Helmann, 2006)BacteriaYknXYZ of Bacillus subtilis: YknX (MFP) (O31710) YknY (C) (O31711) YknZ (M) (O31712)
Proteins: yknX (O31710) - Putative efflux system component YknX - Bacillus subtilis (strain 168) - 1 TMS; yknY (O31711) - Uncharacterized ABC transporter ATP-binding protein YknY - Bacillus subtilis (strain 168); yknZ (O31712) - Uncharacterized ABC transporter permease YknZ - Bacillus subtilis (strain 168) - 4 TMS
PMIDs: 9384377
Pfam: PF00005, PF02687, PF12704

3.A.1.122.3  The enterocin AS-48 exporter, As-48FGHGram-positive bacteriaAs-48FGH on plasmid pMBL of Enterococcus faecalis: As-48F (MFP) (Q7AUQ4) As-48H (M) (Q8RKC0) As-48G (C) (Q8RKC1)
Proteins: Q7AUQ4 - As-48F - Enterococcus faecalis subsp. liquefaciens - 1 TMS; Q8RKC0 - As-48H - Enterococcus faecalis subsp. liquefaciens - 4 TMS - Membrane / Multi-pass membrane protein; Q8RKC1 - As-48G - Enterococcus faecalis subsp. liquefaciens - 1 TMS - Membrane / Multi-pass membrane protein
PMIDs: 9484890, 12571051
Pfam: PF00005, PF02687

3.A.1.122.4  Probable Heme exporter, HrtAB (Stauff et al., 2008)BacteriaHrtAB of Staphylococcus aureus: HrtA (C) (Q7A3X3) HrtB (M) (Q7A7X2)
Substrates: ferroheme b
Proteins: hrtA (Q7A3X3) - Putative hemin import ATP-binding protein HrtA - Staphylococcus aureus (strain N315) - 1 TMS - Cell membrane / Peripheral membrane protein; hrtB (Q7A3X2) - Putative hemin transport system permease protein HrtB - Staphylococcus aureus (strain N315) - 4 TMS
PMIDs: 11418146
Pfam: PF00005

3.A.1.122.5  ABC transporter of unknown function (DUF214 protein) (4TMSs)/ABC protein [Msed1528/Msed1530] ArchaeaMsed1528/Msed1530 of Metallosphaera sedula (M) (A4YGY2)
Protein: A4YGY2 - Msed1528 - Metallosphaera sedula (strain ATCC 51363 / DSM 5348) - 4 TMS - Mitochondrion
Pfam: PF02687

3.A.1.122.6  ABC transporter of unknown function (DUF214 protein) (4TMSs)/ABC protein [MA2839/MA2840]ArchaeaMA2839/MA2840 of Methanosarcina acetivorans MA2839 (M) (Q8TM31) MA2840 (C) (Q8TM30)
Proteins: Q8TM30 - ABC transporter, ATP-binding protein aka MA2840 - Methanosarcina acetivorans - Mitochondrion; Q8TM31 - ABC transporter, permease protein aka MA2839 - Methanosarcina acetivorans - 5 TMS
PMIDs: 11932238
Pfam: PF02687, PF00005

3.A.1.122.7  ABC transporter of unknown function (Duf214 protein (409aas; 4TMSs:1+3)/ABC protein)ArchaeaDuf214 protein/ ABC protein of Methanococcus voltae: Duf214 protein (M) (A8TDX0) ABC protein (C) (A8TDW7)
Proteins: A8TDW7 - ABC protein - Methanococcus voltae A3 - Membrane / Multi-pass membrane protein; A8TDX0 - Duf214 - Methanococcus voltae A3 - 4 TMS - Membrane / Multi-pass membrane protein
Pfam: PF02687, PF00005

3.A.1.122.8  Putative ABC3 permease, PC1,2,3.BacteriaPC1,2,3 of Treponema denticola: PC1 (C) - Q73MJ2 PC2 (M) - Q73MJ3 PC3 (M) - Q73MJ4
Proteins: Q73MJ2 - PC1 - Treponema denticola; Q73MJ3 - PC2 - Treponema denticola - 4 TMS; Q73MJ4 - PC3 - Treponema denticola - 4 TMS
PMIDs: 15064399
Pfam: PF00005, PF02687

3.A.1.122.9  Duf214 protein (405aas)/ ABC proteinArchaeaDuf214/ABC system of Caldivirga maquilingensis: Duf214 protein (M) (A8M8Z1)
Protein: A8M8Z1 - Duf214 protein - Caldivirga maquilingensis (strain DSMZ 13496 / IC-167) - 8 TMS - Host nucleus
Pfam: PF02687

3.A.1.122.10  Duf214 (423aas)/ ABC systemArchaeaDuf214/ABC system of Sulfolobus tokodaii: Duf214 protein (M) (Q973J4)
Proteins: Q973J4 - Duf214 protein - Sulfolobus tokodaii - 4 TMS - Host nucleus; STK_RS05000 (Q973J6) - Putative ABC transporter ATP-binding protein - Sulfurisphaera tokodaii (strain DSM 16993 / JCM 10545 / NBRC 100140 / 7) - 2 TMS; STK_RS05005 (Q973J5) - Uncharacterized protein - Sulfurisphaera tokodaii (strain DSM 16993 / JCM 10545 / NBRC 100140 / 7) - 2 TMS
PMIDs: 11572479
Pfam: PF02687

3.A.1.122.11  The hemin resistance transporter, HrtAB. Expression is activated by hemin or hemoglobin via the ChrAS transmembrane sensor kinase/response regulator system (Bibb and Schmitt 2010).
Example: HrtAB of Corynebacterium diphtheriae HrtA (C) (H2GZC3) HrtB (M) (H2GZC4) [Bacteria]
Substrates: hemin
Proteins: H2GZC4 - ABC transporter system involved in hemin toxicity inner membrane protein - Corynebacterium diphtheriae (strain ATCC 27012 / C7 (beta)) - 4 TMS; H2GZC3 - ABC transporter system involved in hemin toxicity ATP-binding protein - Corynebacterium diphtheriae (strain ATCC 27012 / C7 (beta))

3.A.1.122.12  Arthrofactin efflux pump, ArfDE (Balibar et al. 2005).
Example: ArfDE of Pseudomonas sp. MIS38 ArfD (MFP) (Q84BQ3) ArfE (ABC) (A0ZUB1) [γ-Proteobacteria]
Substrates: Arthrofactin
Proteins: Q84BQ3 - Putative periplasmic protein - Pseudomonas sp. MIS38; A0ZUB1 - Putative ABC transporter protein - Pseudomonas sp. MIS38 - 5 TMS - Cell inner membrane / Multi-pass membrane protein

3.A.1.122.13  Putative ABC3-type antimicrobial peptide transporter, fused ATPase-porter protein, U-ABC3-1b (667aas; 4TMSs:1+3) Bacteria U-ABC3-1b of Lactobacillus brevis (CM) (Q03RZ6) 3.A.1.123: The Peptide-4 Exporter (Pep4E) Family
Protein: Q03RZ6 - U-ABC3-1b - Lactobacillus brevis (strain ATCC 367 / JCM 1170) - 5 TMS - Membrane / Multi-pass membrane protein
PMIDs: 17030793
Pfam: PF00005, PF02687